# atypical GATA-binding protein TRPS1
KEGG ortholog K22040
Symbol: TRPS1

Diseases
* Trichorhinophalangeal syndrome (H00977)

Functional classification
* KEGG Orthology (KO) > Brite Hierarchies > Protein families: genetic information processing > Transcription factors
* Transcription factors > Eukaryotic type > Zinc finger > Cys4 GATA-factors

Genes in model organisms
* Homo sapiens (human): TRPS1
* Mus musculus (house mouse): Trps1
* Rattus norvegicus (rat): Trps1
* Danio rerio (zebrafish): trps1

References
* Malik TH et al. Transcriptional repression and developmental functions of the atypical vertebrate GATA protein TRPS1. EMBO J 20:1715-25 (2001) PMID:11285235
